Glycogen biosynthesis in Parasynechococcus marenigrum (strain WH8102)

Class: Glycan biosynthesis

Member: Glycogen synthase, gene glgA (SYNW1000), UniProt Q7U7I2, EC 2.4.1.21
  [(1->4)-alpha-D-glucosyl](n) + ADP-alpha-D-glucose = [(1->4)-alpha-D-glucosyl](n+1) + ADP + H(+) [RHEA:18189]
  Function: Synthesizes alpha-1,4-glucan chains using ADP-glucose.
  Evidence for the pathway: by sequence model
Member: 1,4-alpha-glucan branching enzyme GlgB, gene glgB (SYNW1494), UniProt Q7U646, EC 2.4.1.18
  Transfers a segment of a (1->4)-alpha-D-glucan chain to a primary hydroxy group in a similar glucan chain.
  Evidence for the pathway: by sequence model
